RHEA:76091: (11R)-19-hydroxycarlactone + reduced [NADPH--hemoprotein reductase] + O2 = (11R)-19-oxocarlactone + oxidized [NADPH--hemoprotein reductase] + 2 H2O + H(+)

Participants:
- (11R)-19-hydroxycarlactone: CHEBI:194510; formula C19H26O4, charge 0; SMILES CC1=C[C@H](O/C=C(\C=C\C2=C(C)CCCC2(C)C)CO)OC1=O
- reduced [NADPH--hemoprotein reductase]: GENERIC:11964; reactive part FMNH2 (CHEBI:57618)
- O2 [dioxygen]: CHEBI:15379; formula O2, charge 0; SMILES O=O
- (11R)-19-oxocarlactone: CHEBI:194511; formula C19H24O4, charge 0; SMILES CC1=C[C@H](O/C=C(C=O)\C=C\C2=C(C)CCCC2(C)C)OC1=O
- oxidized [NADPH--hemoprotein reductase]: GENERIC:11965; reactive part FMN (CHEBI:58210)
- H(+) [hydron]: CHEBI:15378; formula H, charge 1; SMILES [H+]
- 2 x H2O [water]: CHEBI:15377; formula H2O, charge 0; SMILES O
Reaction SMILES (left to right): CC1=C[C@H](O/C=C(\C=C\C2=C(C)CCCC2(C)C)CO)OC1=O.CC1=C(C)C=C2C(=C1)NC1=C(NC(=O)NC1=O)N2C[C@H](O)[C@H](O)[C@H](O)COP(=O)([O-])[O-].O=O>>CC1=C[C@H](O/C=C(C=O)\C=C\C2=C(C)CCCC2(C)C)OC1=O.CC1=C(C)C=C2C(=C1)/N=C1/C(=O)[N-]C(=O)N=C1N2C[C@H](O)[C@H](O)[C@H](O)COP(=O)([O-])[O-].[H]O[H].[H]O[H].[H+]
Status: approved, chemically balanced.

Enzymes curated in Swiss-Prot (1 proteins, 1 organisms):
- Arabidopsis thaliana (Mouse-ear cress): CYP711A1, Cytochrome P450 711A1 (B9DFU2; physiological direction left-to-right; experimental; PMID:25425668)

Literature: PMID:25425668
